Pathway: L-arginine biosynthesis
Organism: Bacteroides fragilis (strain 638R)

Class: Amino-acid biosynthesis

Member: N-succinylornithine carbamoyltransferase, gene argF' (BF638R_0504), UniProt E1WKT5, EC 2.1.3.11
  N(2)-succinyl-L-ornithine + carbamoyl phosphate => N(2)-succinyl-L-citrulline + phosphate + H(+) [RHEA:25884] PMID:16704984
  Evidence for the pathway: experimental (PMID:12095263, PMID:16704984)
